SCRN1
Organism: Homo sapiens
Identifier: Q12765
Protein name: Secernin-1

Regulation collected from pathway and interaction resources:
1. HIF1A (Hypoxia-inducible factor 1-alpha) regulates transcription of SCRN1 [HOCOMOCO, HTRIdb, PAZAR, DoRothEA confidence C; PMID 19828020]
2. Binding partners, no direction known: MAPT [BioGRID, IntAct; PMID 31796108, 32812023]

Intercellular roles and location: intracellular